# Ganglioside GalGal-GD1b(d18:1(4E))

SwissLipids class SLM:000758451.
Synonyms: alpha-D-galactosyl-(1->3)-alpha-D-galactosyl-(1->3)-beta-D-galactosyl-(1->3)-N-acetyl-beta-D-galactosaminyl-(1->4)-[N-acetyl-alpha-neuraminosyl-(2->8)-N-acetyl-alpha-neuraminosyl-(2->3)]-beta-D-galactosyl-(1->4)-beta-D-glucosyl-(1<->1')-ceramide(d18:1(4E))(2-)
Parent class: alpha-D-galactosyl-(1->3)-alpha-D-galactosyl-(1->3)-beta-D-galactosyl-(1->3)-N-acetyl-beta-D-galactosaminyl-(1->4)-[N-acetyl-alpha-neuraminosyl-(2->8)-N-acetyl-alpha-neuraminosyl-(2->3)]-beta-D-galactosyl-(1->4)-beta-D-glucosyl-(11')-ceramide(2-) 
Formula: C79H131N4O49R
SMILES: [C@@]1(O[C@]([C@@H]([C@H](C1)O)NC(C)=O)([C@@H]([C@@H](CO)O)O)[H])(C([O-])=O)O[C@@H]([C@H]([C@@]2(O[C@](O[C@H]3[C@H]([C@H](O[C@H]([C@@H]3O)O[C@@H]4[C@H](O[C@@H](OC[C@@H]([C@@H](/C=C/CCCCCCCCCCCCC)O)NC(=O)*)[C@@H]([C@H]4O)O)CO)CO)O[C@H]5[C@@H]([C@H]([C@@H](O)[C@H](O5)CO)O[C@@H]6O[C@@H]([C@@H]([C@@H]([C@H]6O)O[C@H]7O[C@@H]([C@@H]([C@@H]([C@H]7O)O[C@H]8O[C@@H]([C@@H]([C@@H]([C@H]8O)O)O)CO)O)CO)O)CO)NC(C)=O)(C[C@H](O)[C@H]2NC(=O)C)C([O-])=O)[H])O)CO
ChEBI: CHEBI:141786
Lipid structures in the class: 85